Reaction class: N1a-N1b:*-C1b:C1a-C1a
KEGG reaction class RC00807 (atom-type changes at the reaction centre, the different atoms and the matched atoms)

## Substrate-product pairs
Sarcosine / Methylamine
Methylamine / L-Adrenaline
Methylamine / 6-Hydroxypseudooxynicotine
Methylamine / (-)-Sympatol
Methylamine / L-Metanephrine
Methylamine / 4-Methylaminobutyrate
Methylamine / Demethylcitalopram
Methylamine / Pseudooxynicotine

## Reactions
L-Adrenaline + H2O + Oxygen <=> 3,4-Dihydroxymandelaldehyde + Methylamine + Hydrogen peroxide (R02919)
(-)-Sympatol <=> 4-Hydroxyphenylacetaldehyde + Methylamine (R03359)
L-Metanephrine + H2O + Oxygen <=> 3-Methoxy-4-hydroxyphenylglycolaldehyde + Hydrogen peroxide + Methylamine (R04894)
Sarcosine + H2O + Oxygen <=> Glyoxylate + Methylamine + Hydrogen peroxide (R05862)
Acetyl phosphate + Methylamine + Thioredoxin disulfide + H2O <=> Sarcosine + Orthophosphate + Thioredoxin (R07227)
Demethylcitalopram + Oxygen + H2O <=> Citalopram aldehyde + Methylamine + Hydrogen peroxide (R08347)
6-Hydroxypseudooxynicotine + 2 H2O <=> 6-Hydroxy-3-succinoylpyridine + Methylamine (R09471)
4-Methylaminobutyrate + Oxygen + H2O <=> Succinate semialdehyde + Methylamine + Hydrogen peroxide (R10101)
Pseudooxynicotine + H2O + 2 Ferricytochrome c <=> 4-Oxo-1-(3-pyridyl)-1-butanone + Methylamine + 2 Ferrocytochrome c + 2 H+ (R10103)

## Orthologs
monoamine oxidase [EC:1.4.3.4] (K00274)
4-methylaminobutanoate oxidase (methylamine-forming) [EC:1.5.3.21] (K20155)
pseudooxynicotine dehydrogenase [EC:1.4.2.3] (K20158)
